methanesulfenate (cpd31654) in ModelSEED biochemistry

formula CH4OS, charge 0, mass 64.102; SMILES CSO; InChIKey VLGWYKOEXANHJT-UHFFFAOYSA-N

Synonyms: methanesulfenic acid

MetaCyc CPD-17426

Formed in:
- 3-methylsulfinyl-L-alanine <=> Dehydroalanine + methanesulfenate (rxn45266)
Consumed in:
- 2 methanesulfenate => H2O + dimethyl thiosulfinate (rxn47730)